1,2-(9Z,12Z-octadecadienoyl)-sn-glycero-3-phosphocholine (cpd24367) in ModelSEED biochemistry

formula C44H80NO8P, charge 0, mass 781.0; SMILES CCCCC/C=C\C/C=C\CCCCCCCC(=O)OC[C@H](COP(=O)([O-])OCC[N+](C)(C)C)OC(=O)CCCCCCC/C=C\C/C=C\CCCCC; InChIKey FVXDQWZBHIXIEJ-LNDKUQBDSA-N

Synonyms: (2R)-2,3-bis[(9Z,12Z)-octadeca-9,12-dienoyloxy]propyl 2-(trimethylammonio)ethyl phosphate; (2R)-2,3-bis[(9Z,12Z)-octadeca-9,12-dienoyloxy]propyl 2-(trimethylazaniumyl)ethyl phosphate; (2R)-2,3-bis{[(9Z,12Z)-octadeca-9,12-dienoyl]oxy}propyl 2-(trimethylazaniumyl)ethyl phosphate; 1,2-DILINOLEOYL-SN-GLYCERO-3-PHOSPHOCHOLINE; 1,2-di-(9Z,12Z-octadecadienoyl)-sn-glycero-3-phosphocholine; 1,2-di-O-linoleoyl-sn-glycero-3-phosphocholine; 1,2-dilinoleoyl-sn-glycero-3-phosphocholine; 1-18:2-2-18:2-phosphatidylcholine

MetaCyc CPD-2182; ChEBI 42027

Formed in:
- H2O [inside] + ATP [inside] + 1,2-(9Z,12Z-octadecadienoyl)-sn-glycero-3-phosphocholine [inside] => ADP [inside] + Phosphate [inside] + H+ [inside] + 1,2-(9Z,12Z-octadecadienoyl)-sn-glycero-3-phosphocholine [outside] (rxn18208, EC 3.6.3.1)
- 1-18:2-2-18:1-phosphatidylcholine <=> 2 H+ + 1,2-(9Z,12Z-octadecadienoyl)-sn-glycero-3-phosphocholine (rxn22848, EC 1.14.99.-)
- 1-(9Z-octadecenoyl)-2-(9Z,12Z-octadecadienoyl)-sn-glycero-3-phosphocholine <=> 2 H+ + 1,2-(9Z,12Z-octadecadienoyl)-sn-glycero-3-phosphocholine (rxn22850, EC 1.14.99.-)
- O2 + 2 H+ + 1-(9Z-octadecenoyl)-2-(9Z,12Z-octadecadienoyl)-sn-glycero-3-phosphocholine + 2 FERROCYTOCHROME-B5 <=> 2 H2O + 1,2-(9Z,12Z-octadecadienoyl)-sn-glycero-3-phosphocholine + 2 FERRICYTOCHROME-B5 (rxn43005)
- O2 + 2 H+ + 1-18:2-2-18:1-phosphatidylcholine + 2 FERROCYTOCHROME-B5 <=> 2 H2O + 1,2-(9Z,12Z-octadecadienoyl)-sn-glycero-3-phosphocholine + 2 FERRICYTOCHROME-B5 (rxn48402)
- 1-Linoleoylglycerophosphocholine + 1'-[1,2-di-(9Z-octadecenoyl)-sn-glycero-3-phospho]-3'-[1-(9Z-octadecenoyl)-2-(9Z,12Z-octadecadienoyl)-sn-glycero-3-phospho]-glycerol <=> 1,2-(9Z,12Z-octadecadienoyl)-sn-glycero-3-phosphocholine + 1'-[1,2-di-(9Z-octadecenoyl)-sn-glycero-3-phospho]-3'-[1-(9Z-octadecenoyl)-sn-glycero-3-phospho]-glycerol (rxn56391)
Consumed in:
- 1,2-(9Z,12Z-octadecadienoyl)-sn-glycero-3-phosphocholine <=> 2 H+ + 1-18:3-2-18:2-phosphatidylcholine (rxn22849, EC 1.14.99.-)
- 1,2-(9Z,12Z-octadecadienoyl)-sn-glycero-3-phosphocholine <=> 2 H+ + 1-(9Z,12Z-octadecadienoyl)-2-(9Z,12Z,15Z-octadecatrienoyl)-sn-glycero-3-phosphocholine (rxn22851, EC 1.14.99.-)
- O2 + 2 H+ + 1,2-(9Z,12Z-octadecadienoyl)-sn-glycero-3-phosphocholine + 2 FERROCYTOCHROME-B5 <=> 2 H2O + 1-(9Z,12Z-octadecadienoyl)-2-(9Z,12Z,15Z-octadecatrienoyl)-sn-glycero-3-phosphocholine + 2 FERRICYTOCHROME-B5 (rxn41517)
- O2 + 2 H+ + 1,2-(9Z,12Z-octadecadienoyl)-sn-glycero-3-phosphocholine + 2 FERROCYTOCHROME-B5 <=> 2 H2O + 1-18:3-2-18:2-phosphatidylcholine + 2 FERRICYTOCHROME-B5 (rxn45400)
- H2O + 1,2-(9Z,12Z-octadecadienoyl)-sn-glycero-3-phosphocholine => H+ + Linoleate + 1-Linoleoylglycerophosphocholine (rxn54094)
- H2O + 1,2-(9Z,12Z-octadecadienoyl)-sn-glycero-3-phosphocholine => H+ + Linoleate + 2-(9Z,12Z-octadecadienoyl)-sn-glycero-3-phosphocholine (rxn54134)
- 1-Oleoylglycerophosphocholine + 1,2-(9Z,12Z-octadecadienoyl)-sn-glycero-3-phosphocholine <=> 1-Linoleoylglycerophosphocholine + 1-(9Z-octadecenoyl)-2-(9Z,12Z-octadecadienoyl)-sn-glycero-3-phosphocholine (rxn56314)
- 1,2-(9Z,12Z-octadecadienoyl)-sn-glycero-3-phosphocholine + 1-14:0-2-lysophosphatidylcholine <=> 1-Linoleoylglycerophosphocholine + 1-tetradecanoyl-2-(9Z,12Z-octadecadienoyl)-sn-glycero-3-phosphocholine (rxn56315)
- 1,2-(9Z,12Z-octadecadienoyl)-sn-glycero-3-phosphocholine + 1'-[1,2-di-(9Z,12Z-octadecadienoyl)-sn-glycero-3-phospho]-3'-[1-(9Z,12Z-octadecadienoyl)-sn-glycero-3-phospho]-glycerol <=> 1-Linoleoylglycerophosphocholine + 1',3'-bis-[1,2-di-(9Z,12Z-octadecadienoyl)-sn-glycero-3-phospho]-glycerol (rxn56319)
- S-Adenosyl-homocysteine + H+ + 1,2-(9Z,12Z-octadecadienoyl)-sn-glycero-3-phosphocholine => S-Adenosyl-L-methionine + 1,2-di-(9Z,12Z-octadecadienoyl)-sn-glycero-3-phospho-N,N-dimethylethanolamine (rxn56985)